candoxatril
organism not stated, Comparative Toxicogenomics Database, MeSH C062766

Candoxatril results in decreased activity of protein:
- MME (PMID 16085334)
